Sulfisomidine (JAN)
KEGG drug D01526
Also called: Sulfaisodimidine

## Properties
- Formula: C12H14N4O2S
- Exact mass: 278.0837
- Mol weight: 278.33

## Efficacy
- Antibacterial, Folic acid biosynthesis inhibitor

## Targets
- dihydropteroate synthase

## Pathways of the targets
- Folate biosynthesis (ko00790)

## Class
- Antibacterial
- DG01787  Sulfonamide antibacterial
- DG01784  Short-acting sulfonamide

## Classification
- Anatomical Therapeutic Chemical (ATC) classification > J ANTIINFECTIVES FOR SYSTEMIC USE > J01 ANTIBACTERIALS FOR SYSTEMIC USE > J01E SULFONAMIDES AND TRIMETHOPRIM > J01EB Short-acting sulfonamides > J01EB01 Sulfaisodimidine
- Classification of Japanese OTC drugs > Agents for integumentary system > 56 Purulent skin remedies
- Risk category of Japanese OTC drugs > Second-class OTC drugs > Inorganic and organic chemicals > Sulfisomidine
- Drug groups > Antibacterial > DG01787  Sulfonamide antibacterial > DG01784  Short-acting sulfonamide
- Antimicrobials > Antibacterials > Folic acid biosynthesis inhibitor > Short-acting sulfonamide

## Comment
- ATC code: J01EB01

## Cross-references
- CAS: 515-64-0
- PubChem: 7848589
- ChEBI: 32166
- LigandBox: D01526
- J-GLOBAL: J4.404K
